Microbial metabolism in diverse environments (KEGG pathway; reactions matched in BKMS-react) (part 5 of 11)

-  (EC 1.14.12): 2 Indanone + Oxygen + 2 NADH + 2 H+ <=> 2 Dihydrocoumarin + 2 NAD+
   note: 1-indanone monooxygenase   NADPH (see R05432); natural substrates
   ids: KEGG R05430
-  (EC 1.14.12): 2 Indanone + Oxygen + 2 NADH + 2 H+ <=> 2 3-Hydroxy-1-indanone + 2 NAD+
   note: 1-indanone dioxygenase   NADPH (see R05433); natural substrates
   ids: KEGG R05431
-  (EC 1.14.12): 2 Indanone + Oxygen + 2 NADPH + 2 H+ <=> 2 3-Hydroxy-1-indanone + 2 NADP+
   note: 1-indanone dioxygenase   NADH (see R05431); natural substrates
   ids: KEGG R05433
- no enzyme assigned: 2 Indanone + 2 CO2 <=> 2 2-Formyl-1-indanone + Oxygen
   note: natural substrates
   ids: KEGG R05540
-  (EC 1.14.13): 2,6-Dichlorophenol + Oxygen + NADH + H+ <=> 2,6-Dichlorohydroquinone + NAD+ + H2O
   note: chlorophenol 4-monooxygenase; natural substrates
   ids: KEGG R05448
- tetrachloroethene reductive dehalogenase (EC 1.21.99.5): Tetrachloroethene + 2 H+ <=> Trichloroethene + Hydrochloric acid
   note: tetrachloroethene reductive dehalogenase; natural substrates
   ids: KEGG R05499
- no enzyme assigned: beta-1,2,3,4,5,6-Hexachlorocyclohexane <=> delta-3,4,5,6-Tetrachlorocyclohexene + 2 Cl-
   note: natural substrates
   ids: KEGG R05533
- haloalkane dehalogenase (EC 3.8.1.5): beta-1,2,3,4,5,6-Hexachlorocyclohexane + H2O <=> beta-2,3,4,5,6-Pentachlorocyclohexanol + Hydrochloric acid
   note: natural substrates
   ids: KEGG R07669
-  (EC SPONTANEOUS): 2-Amino-5-oxocyclohex-1-enecarbonyl-CoA + 2 H2O <=> 1,4-Cyclohexanedione + Ammonia + CO2 + CoA
   note: non-enzymatic   following after R03998 or R03999 (ec 1.14.13.40); natural substrates
   ids: KEGG R05546
- glutamate-tRNA ligase (EC 6.1.1.17) [Homo sapiens EARS2, EPRS1; Mus musculus Ears2, Eprs1; Saccharomyces cerevisiae S288C GUS1, MSE1; Escherichia coli K-12 gltX; Arabidopsis thaliana At5g26710, OVA3; Bacillus subtilis subsp. subtilis str. 168 gltX]; glutamate-tRNAGln ligase (EC 6.1.1.24) [Homo sapiens EARS2; Mus musculus Ears2]: tRNA(Glu) + L-Glutamate + ATP <=> L-Glutamyl-tRNA(Glu) + Diphosphate + AMP
   note: natural substrates, nucleotide
   ids: KEGG R05578
-  (EC 1.3): Cyclohexane-1-carboxyl-CoA + Acceptor <=> Cyclohex-1-ene-1-carboxyl-CoA + Reduced acceptor
   note: BadJ; natural substrates, generic
   ids: KEGG R05619
-  (EC 2.1.1): 1-Phenanthrol + CH3-R <=> 1-Methoxyphenanthrene + R
   note: natural substrates, generic
   ids: KEGG R05657
-  (EC 2.1.1): 1-Hydroxy-6-methoxypyrene + CH3-R <=> 1,6-Dimethoxypyrene + R
   note: 1-hydroxy-6-methoxypyrene methyltransferase; natural substrates, generic
   ids: KEGG R09180
- cyclohexane-1,2-diol dehydrogenase (EC 1.1.1.174): cis-1,2-Cyclohexanediol + NAD+ <=> 2-Hydroxycyclohexan-1-one + NADH
   note: natural substrates
   ids: KEGG R06621
- 2-hydroxy-6-oxonona-2,4-dienedioate hydrolase (EC 3.7.1.14) [Escherichia coli K-12 mhpC]: 2-Hydroxy-6-ketononatrienedioate + H2O <=> 2-Hydroxy-2,4-pentadienoate + Fumarate
   note: natural substrates
   ids: KEGG R06789
- no enzyme assigned: 2-Chloro-3-oxoadipate <=> Chloroacetic acid + Succinate
   note: unclear reaction; natural substrates
   ids: KEGG R06855
-  (EC 1.97.1): Tetrabromobisphenol A <=> Tribromobisphenol A + Hydrobromic acid
   note: 3,3',5,5'-tetrabromobisphenol A reductive dehalogenase; natural substrates
   ids: KEGG R06876
-  (EC 1.14.13): 4-Ethylphenol + NADPH + H+ + Oxygen <=> 1-(4'-Hydroxyphenyl)ethanol + NADP+ + H2O
   note: 4-ethylphenol methylenehydroxylase; natural substrates
   ids: KEGG R06890
- no enzyme assigned: Tetralin <=> 5,6,7,8-Tetrahydro-2-naphthoic acid
   note: unclear reaction; natural substrates
   ids: KEGG R06901
-  (EC 4.1.99): 2-Methylnaphthalene + Fumarate <=> 2-Naphtylmethylsuccinic acid
   note: naphthyl-2-methyl-succinate synthase; natural substrates
   ids: KEGG R06903
-  (EC 1.14.13): 2-Methylnaphthalene + Oxygen + NADH + H+ <=> (2-Naphthyl)methanol + NAD+ + H2O
   note: 2-methylnaphthalene hydroxylase; natural substrates
   ids: KEGG R06926
- naphthalene 1,2-dioxygenase (EC 1.14.12.12): 2-Methylnaphthalene + Oxygen + NADH + H+ <=> cis-1,2-Dihydroxy-1,2-dihydro-7-methylnaphthalene + NAD+
   note: natural substrates
   ids: KEGG R06937
- naphthalene 1,2-dioxygenase (EC 1.14.12.12): 1-Methylnaphthalene + Oxygen + NADH + H+ <=> cis-1,2-Dihydroxy-1,2-dihydro-8-methylnaphthalene + NAD+
   note: natural substrates
   ids: KEGG R06909
-  (EC 1.14.13): 1-Methylnaphthalene + Oxygen + NADH + H+ <=> 1-Hydroxymethylnaphthalene + NAD+ + H2O
   note: 1-methylnaphthalene hydroxylase; natural substrates
   ids: KEGG R06916
- methoxylated aromatic compound—corrinoid protein Co-methyltransferase (EC 2.1.1.382): Vanillate + Cob(I)alamin <=> 3,4-Dihydroxybenzoate + Methylcobalamin
   note: vanillate O-demethylase; natural substrates
   ids: KEGG R07668
-  (EC 1.14): Phenylboronic acid + Oxygen <=> Phenol + Boric acid
   note: phenylboronic acid monooxygenase   incomplete reaction (unidentified donor); natural substrates
   ids: KEGG R07697
-  (EC 1.14): Aniline + Oxygen <=> Catechol + Ammonia
   note: incomplete reaction (unidentified donor); natural substrates
   ids: KEGG R07700
-  (EC 1.13.11): 1,2-Anthracenediol + Oxygen <=> 4-(3-Hydroxy-2-naphthyl)-2-oxobut-3-enoic acid
   note: anthracene-1,2-diol 1,2-dioxygenase   meta-cleavage; natural substrates
   ids: KEGG R07701
- nitrile hydratase (EC 4.2.1.84): Bromoxynil + H2O <=> 3,5-Dibromo-4-hydroxybenzamide
   note: natural substrates
   ids: KEGG R07780
-  (EC 1.97.1): 2,4-Dichloroaniline + 2 H+ <=> 4-Chloroaniline + Hydrochloric acid
   note: 2,4-dichloroaniline dehalogenase; natural substrates
   ids: KEGG R07794
-  (EC 1.3): 1-Hydro-1,1a-dihydroxy-9-fluorenone + H2O <=> 2,3-Dihydroxy-2'-carboxybiphenyl + 2 H+
   note: 1-hydro-1,1a-dihydroxy-9-fluorenone dehydrogenase: FlnB; natural substrates
   ids: KEGG R07800
- no enzyme assigned: 3-Isochromanone <=> Catechol
   note: unclear reaction; natural substrates
   ids: KEGG R07803
-  (EC 6.2.1): Cyclopropanecarboxylate + CoA + ATP <=> Cyclopropanecarboxyl-CoA + ADP + Orthophosphate
   note: cyclopropanecarboxylate:CoA ligase; natural substrates
   ids: KEGG R07828
-  (EC 1.14.13): Thiobenzamide + Oxygen + NADPH + H+ <=> Thiobenzamide S-oxide + NADP+ + H2O
   note: monooxygenase: EthA; natural substrates
   ids: KEGG R07836
-  (EC SPONTANEOUS): 2,6-Dihydroxypseudooxynicotine <=> 2,6-Dihydroxy-N-methylmyosmine + H2O
   note: spontaneous; natural substrates
   ids: KEGG R07947
- factor-independent urate hydroxylase (EC 1.7.3.3) [Mus musculus Uox; Arabidopsis thaliana At2g26230; Bacillus subtilis subsp. subtilis str. 168 pucL]: 1,3,7-Trimethyluric acid + Oxygen + 2 H2O <=> 3,6,8-Trimethylallantoin + CO2 + Hydrogen peroxide
   note: urate oxidase; natural substrates
   ids: KEGG R07981
-  (EC 1.7.1): 4-Hydroxylamino-2,6-dinitrotoluene + 2 NADPH + 2 H+ <=> 2,4-Dihydroxylamino-6-nitrotoluene + 2 NADP+ + H2O
   note: nitrobenzene nitroreductase; natural substrates
   ids: KEGG R08015
-  (EC 1.7.1): 4-Hydroxylamino-2,6-dinitrotoluene + NADH + H+ <=> 4-Amino-2,6-dinitrotoluene + NAD+ + H2O
   note: nitroreductase; natural substrates
   ids: KEGG R08018
-  (EC 1.7.1): 4-Hydroxylamino-2,6-dinitrotoluene + NADPH + H+ <=> 4-Amino-2,6-dinitrotoluene + NADP+ + H2O
   note: nitroreductase; natural substrates
   ids: KEGG R08019
-  (EC 1): Trinitrotoluene + 2 NADH + 2 H+ <=> 2-Hydroxylamino-4,6-dinitrotoluene + 2 NAD+ + H2O
   note: nitroreductase; natural substrates
   ids: KEGG R08042
- benzoate 1,2-dioxygenase (EC 1.14.12.10): 2-Fluorobenzoate + NADH + H+ + Oxygen <=> 2-Fluorocyclohexadiene-cis,cis-1,2-diol-1-carboxylate + NAD+
   note: natural substrates
   ids: KEGG R08100
- benzoate 1,2-dioxygenase (EC 1.14.12.10): 2-Fluorobenzoate + NADH + H+ + Oxygen <=> 6-Fluorocyclohexadiene-cis,cis-1,2-diol-1-carboxylate + NAD+
   note: natural substrates
   ids: KEGG R08101
-  (EC 1.14.12): Fluorobenzene + NADH + Oxygen + H+ <=> 4-Fluorocyclohexadiene-cis,cis-1,2-diol + NAD+
   note: fluorobenzene dioxygenase; natural substrates
   ids: KEGG R08103
-  (EC 1.14.12): Fluorobenzene + NADH + H+ + Oxygen <=> 1-Fluorocyclohexadiene-cis,cis-1,2-diol + NAD+
   note: fluorobenzene dioxygenase; natural substrates
   ids: KEGG R08104
- benzoate 1,2-dioxygenase (EC 1.14.12.10): 3-Fluorobenzoate + NADH + Oxygen + H+ <=> 3-Fluorocyclohexadiene-cis,cis-1,2-diol-1-carboxylate + NAD+
   note: natural substrates
   ids: KEGG R08108
- benzoate 1,2-dioxygenase (EC 1.14.12.10): 3-Fluorobenzoate + NADH + H+ + Oxygen <=> 5-Fluorocyclohexadiene-cis,cis-1,2-diol-1-carboxylate + NAD+
   note: natural substrates
   ids: KEGG R08109
-  (EC 1.14): Bis(4-hydroxyphenyl)methane <=> Bis(4-hydroxyphenyl)methanol
   note: bisphenol F monooxygenase; natural substrates
   ids: KEGG R09102
-  (EC 1.14.12): 1,2,3,4-Tetrachlorobenzene + Oxygen + NADH + H+ <=> cis-Chlorobenzene dihydrodiol + NAD+
   note: chlorobenzene dioxygenase; natural substrates
   ids: KEGG R09130
-  (EC 1.14.12): 1,2,3,4-Tetrachlorobenzene + Oxygen + NADPH + H+ <=> cis-Chlorobenzene dihydrodiol + NADP+
   note: chlorobenzene dioxygenase; natural substrates
   ids: KEGG R09131
- Chloromuconate cycloisomerase (EC 5.5.1.7): Tetrachloro-cis,cis-muconate <=> 2,3,5-Trichlorodienelactone + Hydrochloric acid
   note: natural substrates
   ids: KEGG R09135
- methane monooxygenase (soluble) (EC 1.14.13.25): 1,1,1-Trichloroethane + NADH + H+ + Oxygen <=> Trichloroethanol + NAD+ + H2O
   note: soluble methane monooxygenase; natural substrates
   ids: KEGG R09148
-  (EC 1.97.1): 1,1,1-Trichloroethane <=> 1,1-Dichloroethane + Hydrochloric acid
   note: 1,1,1-trichloroethane reductive dehalogenase; natural substrates
   ids: KEGG R09154
- no enzyme assigned: Sulfoacetaldehyde <=> Coenzyme M
   note: enzyme not yet characterized; natural substrates
   ids: KEGG R09153
- naphthalene 1,2-dioxygenase (EC 1.14.12.12): Benzo[a]pyrene + Oxygen + NADH + H+ <=> Benzo[a]pyrene-cis-9,10-dihydrodiol + NAD+
   note: naphthalene 1,2-dioxygenase; natural substrates
   ids: KEGG R09159
-  (EC 1.14.12): Benzo[a]pyrene + Oxygen + NADH + H+ <=> Benzo[a]pyrene-cis-7,8-dihydrodiol + NAD+
   note: benzo[a]pyrene 7,8-dioxygenase; natural substrates
   ids: KEGG R09160
-  (EC 1.14.12): Benzo[a]pyrene + Oxygen + NADH + H+ <=> Benzo[a]pyrene-cis-4,5-dihydrodiol + NAD+
   note: benzo[a]pyrene 4,5-dioxygenase; natural substrates
   ids: KEGG R09204
-  (EC 1.14.12): Benzo[a]pyrene + NADH + H+ + Oxygen <=> Benzo[a]pyrene-cis-11,12-dihydrodiol + NAD+
   note: benzo[a]pyrene 11,12-dioxygenase; natural substrates
   ids: KEGG R09209
-  (EC 1.14): Benzo[a]pyrene + Oxygen <=> Benzo[a]pyrene-11,12-epoxide
   note: benzo[a]pyrene 11,12-epoxidase; natural substrates
   ids: KEGG R09210
-  (EC 1.14): Pyrene + Oxygen <=> cis-4,5-Dihydroxy-4,5-dihydropyrene
   note: pyrene dioxygenase; natural substrates
   ids: KEGG R09161
-  (EC 1.14): Pyrene + Oxygen <=> Pyrene-4,5-oxide + H2O
   note: pyrene 4,5-monooxygenase; natural substrates
   ids: KEGG R09167
-  (EC 1.14): Pyrene + Oxygen <=> Pyrene-1,2-oxide + H2O
   note: pyrene 1,2-monooxygenase; natural substrates
   ids: KEGG R09169
-  (EC 1.13.11): 9,10-Dihydroxybenzo[a]pyrene + Oxygen <=> cis-4-(8-Hydroxypyren-7-yl)-2-oxobut-3-enoate
   note: 9,10-dihydroxybenzo[a]pyrene dioxygenase; natural substrates
   ids: KEGG R09184
-  (EC 1.14.12): 2,4-Dichlorotoluene + NADH + Oxygen + H+ <=> 4,6-Dichloro-3-methyl-cis-1,2-dihydroxycyclohexa-3,5-diene + NAD+
   note: 2,4-dichlorotoluene, NADH:oxygen oxidoreductase (1,2-hydroxylating); natural substrates
   ids: KEGG R09201
- no enzyme assigned: 5,5'-Dehydrodivanillate + Oxygen + NADPH + H+ <=> 2,2',3-Trihydroxy-3'-methoxy-5,5'-dicarboxybiphenyl + NADP+ + H2O + Formaldehyde
   note: 5,5'-dehydrodivanillate O-demethylase, ligX; natural substrates
   ids: KEGG R09275
-  (EC 1.7.1): 3-Nitrophenol + 2 NADH + 2 H+ <=> 3-Hydroxyaminophenol + 2 NAD+ + H2O
   note: 3-nitrophenol nitroreductase; natural substrates
   ids: KEGG R09288
- benzaldehyde dehydrogenase (NAD+) (EC 1.2.1.28) [Homo sapiens ALDH1A1, ALDH1B1, ALDH3A1, ALDH3B1; Mus musculus Aldh1a1, Aldh1b1, Aldh3a1, Aldh3b1; Bacillus subtilis subsp. subtilis str. 168 yfmT]; aryl-aldehyde dehydrogenase (EC 1.2.1.29); aldehyde dehydrogenase (NAD+) (EC 1.2.1.3) [Homo sapiens ALDH1A1, ALDH1B1, ALDH3A2, ALDH3B2, ALDH7A1, ALDH9A1, ALDH2; Mus musculus Aldh1a1, Aldh1a7, Aldh1b1, Aldh3a2, Aldh3b2, Aldh3b3, Aldh7a1, Aldh9a1, Aldh2; Saccharomyces cerevisiae S288C ALD2, ALD3, HFD1; Arabidopsis thaliana ALDH22A1, ALDH2B4, ALDH2B7, ALDH2C4, ALDH3F1, ALDH3H1, ALDH3I1, ALDH7B4; Bacillus subtilis subsp. subtilis str. 168 ywdH, aldX, dhaS, aldY]; 4-hydroxybenzaldehyde dehydrogenase (NAD+) (EC 1.2.1.64) [Saccharomyces cerevisiae S288C HFD1]; vanillin dehydrogenase (EC 1.2.1.67) [Bacillus subtilis subsp. subtilis str. 168 yfmT]; benzaldehyde dehydrogenase (NADP+) (EC 1.2.1.7) [Homo sapiens ALDH3A1, ALDH3B1; Mus musculus Aldh3a1, Aldh3b1]: vanillin + NAD+ + H2O = vanillate + NADH + H+
   note: natural substrates
   ids: KEGG R05699; MetaCyc 1.2.1.67-RXN; BRENDA BR22618
- phosphogluconate 2-dehydrogenase (EC 1.1.1.43): 6-phospho-D-gluconate + NADP+ = 6-phospho-2-dehydro-D-gluconate + NADPH + H+
   note: NAD+ (see R02032); natural substrates
   ids: KEGG R02034; MetaCyc 1.1.1.43-RXN; SABIO-RK 490; BRENDA BR29306
- phosphogluconate 2-dehydrogenase (EC 1.1.1.43): 6-phospho-D-gluconate + NAD+ = 6-phospho-2-dehydro-D-gluconate + NADH + H+
   note: NADP+ (see R02034); natural substrates
   ids: KEGG R02032; MetaCyc 1.1.1.43-RXN_WOP; SABIO-RK 567; BRENDA BR29306_WOP
- phosphogluconate dehydrogenase [NAD(P)+-dependent, decarboxylating] (EC 1.1.1.351); phosphogluconate dehydrogenase (NADP+-dependent, decarboxylating) (EC 1.1.1.44) [Homo sapiens PGD; Mus musculus Pgd; Saccharomyces cerevisiae S288C GND1, GND2; Escherichia coli K-12 gnd; Arabidopsis thaliana PGD1, PGD2, PGD3; Bacillus subtilis subsp. subtilis str. 168 gndA]: 6-phospho-D-gluconate + NADP+ = D-ribulose 5-phosphate + CO2 + NADPH + H+
   note: NAD+ (see R10221); natural substrates
   ids: KEGG R01528; MetaCyc 6PGLUCONDEHYDROG-RXN,RXN-9952; SABIO-RK 108; BRENDA BR29307
- phosphogluconate dehydratase (EC 4.2.1.12) [Escherichia coli K-12 edd]: 6-phospho-D-gluconate = 2-dehydro-3-deoxy-6-phospho-D-gluconate + H2O
   note: natural substrates
   ids: KEGG R02036; MetaCyc PGLUCONDEHYDRAT-RXN; BRENDA BR3385
- acyl-CoA oxidase (EC 1.3.3.6) [Homo sapiens ACOX1, ACOX2, ACOX3; Mus musculus Acox1, Acox2, Acox3; Saccharomyces cerevisiae S288C POX1; Arabidopsis thaliana ACX1.2, ACX3.2, ACX1, ACX2, ACX3, ACX4, At3g06690]; short-chain acyl-CoA dehydrogenase (EC 1.3.8.1) [Homo sapiens ACADS, ACADSB, IVD; Mus musculus Acads, Acadsb, Ivd]; isovaleryl-CoA dehydrogenase (EC 1.3.8.4) [Homo sapiens IVD; Mus musculus Ivd; Arabidopsis thaliana IVD]; medium-chain acyl-CoA dehydrogenase (EC 1.3.8.7) [Homo sapiens ACAD9, ACADL, ACADM; Mus musculus Acad9, Acadl, Acadm; Escherichia coli K-12 fadE];  (EC 1.3.99): butanoyl-CoA + FAD = but-2-enoyl-CoA + FADH2
   note: natural substrates
   ids: KEGG R01175; SABIO-RK 1412; BRENDA BS414397
- maleylacetate reductase (EC 1.3.1.32): 3-oxoadipate + NADP+ = 2-maleylacetate + NADPH + H+
   note: NAD+ (see R02988); natural substrates
   ids: KEGG R02989; MetaCyc MALEYLACETATE-REDUCTASE-RXN; BRENDA BR36814
- maleylacetate reductase (EC 1.3.1.32): 3-oxoadipate + NAD+ = 2-maleylacetate + NADH + H+
   note: NADP+ (see R02989); natural substrates
   ids: KEGG R02988; MetaCyc MALEYLACETATE-REDUCTASE-RXN_WOP; BRENDA BR36814_WOP
- 3-oxoadipate CoA-transferase (EC 2.8.3.6): succinyl-CoA + 3-oxoadipate = succinate + 3-oxoadipyl-CoA
   note: natural substrates
   ids: KEGG R02990; MetaCyc 3-OXOADIPATE-COA-TRANSFERASE-RXN; SABIO-RK 2842; BRENDA BR48131
- 4-nitrophenol 2-monooxygenase (EC 1.14.13.29): 4-nitrophenol + NADH + H+ + O2 = 4-nitrocatechol + NAD+ + H2O
   note: natural substrates
   ids: KEGG R03023; MetaCyc 4-NITROPHENOL-2-MONOOXYGENASE-RXN; BRENDA BR40425
- 4-nitrophenol 4-monooxygenase (EC 1.14.13.167); 4-methyl-5-nitrocatechol 5-monooxygenase (EC 1.14.13.210): 4-nitrophenol + NADPH + H+ + O2 = 1,4-benzoquinone + nitrite + NADP+ + H2O
   note: natural substrates
   ids: KEGG R05258; MetaCyc RXN-8739; SABIO-RK 4867; BRENDA BR50262,BS462097
- protocatechuate 4,5-dioxygenase (EC 1.13.11.8): 3,4-dihydroxybenzoate + O2 = 4-carboxy-2-hydroxymuconate semialdehyde
   note: natural substrates
   ids: KEGG R01632; MetaCyc PROTOCATECHUATE-45-DIOXYGENASE-RXN; BRENDA BR40467
- protocatechuate 3,4-dioxygenase (EC 1.13.11.3): 3,4-dihydroxybenzoate + O2 = 3-carboxy-cis,cis-muconate
   note: natural substrates
   ids: KEGG R01631; MetaCyc PROTOCATECHUATE-34-DIOXYGENASE-RXN; BRENDA BR40477
- 4-hydroxybenzoate 1-hydroxylase (EC 1.14.13.64): 3,4-Dihydroxybenzoate + Oxygen + NADH + H+ <=> Benzene-1,2,4-triol + CO2 + NAD+ + H2O
   note: NADPH (see R01630); natural substrates
   ids: KEGG R01629; BRENDA BS3111
- 4-hydroxybenzoate 1-hydroxylase (EC 1.14.13.64): 3,4-Dihydroxybenzoate + Oxygen + NADPH + H+ <=> Benzene-1,2,4-triol + CO2 + NADP+ + H2O
   note: NADH (see R01629); natural substrates
   ids: KEGG R01630; BRENDA BS3124
-  (EC 1.14.12): 3,4-Dihydroxybenzoate + Ammonia <=> 4-Aminobenzoate + Oxygen + 2 H+
   note: natural substrates
   ids: KEGG R05280
-  (EC 1.5.1): 5,10-Methylenetetrahydromethanopterin + NADP+ <=> 5,10-Methenyltetrahydromethanopterin + NADPH
   note: natural substrates
   ids: KEGG R08059; MetaCyc RXN-2883
- phosphoenolpyruvate carboxykinase (GTP) (EC 4.1.1.32) [Homo sapiens PCK1, PCK2; Mus musculus Pck1, Pck2]; phosphoenolpyruvate carboxykinase (ATP) (EC 4.1.1.49) [Saccharomyces cerevisiae S288C PCK1; Escherichia coli K-12 pckA; Arabidopsis thaliana PCK1, PCK2; Bacillus subtilis subsp. subtilis str. 168 pckA]: GTP + oxaloacetate = GDP + phosphoenolpyruvate + CO2
   note: natural substrates
   ids: KEGG R00431; MetaCyc 4.1.1.32-RXN; SABIO-RK 106; BRENDA BR291
- phosphoenolpyruvate carboxylase (EC 4.1.1.31) [Escherichia coli K-12 ppc; Arabidopsis thaliana PPC1, PPC2, PPC3, PPC4]; phosphoenolpyruvate carboxykinase (diphosphate) (EC 4.1.1.38); phosphoenolpyruvate carboxykinase (ATP) (EC 4.1.1.49) [Saccharomyces cerevisiae S288C PCK1; Escherichia coli K-12 pckA; Arabidopsis thaliana PCK1, PCK2; Bacillus subtilis subsp. subtilis str. 168 pckA]: ATP + oxaloacetate = ADP + phosphoenolpyruvate + CO2
   note: natural substrates
   ids: KEGG R00341; MetaCyc PEPCARBOXYKIN-RXN; SABIO-RK 151; BRENDA BR308
- citrate (Si)-synthase (EC 2.3.3.1) [Homo sapiens CS; Mus musculus Cs; Saccharomyces cerevisiae S288C CIT1, CIT3]; homocitrate synthase (EC 2.3.3.14) [Saccharomyces cerevisiae S288C LYS20, LYS21]; citrate synthase (unknown stereospecificity) (EC 2.3.3.16) [Saccharomyces cerevisiae S288C CIT2; Escherichia coli K-12 gltA, prpC; Arabidopsis thaliana CSY1, CSY2, CSY3, CSY4, CSY5; Bacillus subtilis subsp. subtilis str. 168 citZ, citA, mmgD]; citrate (Re)-synthase (EC 2.3.3.3): acetyl-CoA + H2O + oxaloacetate = citrate + CoA
   note: (pro-S)-carboxymethyl-forming (ec 2.3.3.1)   (pro-R)-carboxymethyl-forming (ec 2.3.3.3)   unknown stereospecificity (ec 2.3.3.16); The mammalian citrate synthase is located solely in the mitochondrial matrix. Citrate enters the mitochondrial matrix to react with the enzyme. Experiments done in rat liver indicate that this reaction is physiologically irreversible |CITS: [7060582]|. The reaction occurs in peroxisome in fungi |CITS: [1897942]| and plants |CITS: [15923350]| and in bacterial cytosol |CITS: [4211224]|.; natural substrates
   ids: KEGG R00351; MetaCyc CITSYN-RXN; SABIO-RK 267; BRENDA BR44118
- ATP citrate synthase (EC 2.3.3.8) [Homo sapiens ACLY; Mus musculus Acly; Arabidopsis thaliana ACLA-1, ACLA-2, ACLA-3, ACLB-1, ACLB-2]: ADP + phosphate + acetyl-CoA + oxaloacetate = ATP + citrate + CoA
   note: multi-step reaction (see R01322+R00354); natural substrates, multi-step reaction
   ids: KEGG R00352; MetaCyc ATP-CITRATE-PRO-S--LYASE-RXN; SABIO-RK 266; BRENDA BR44130
- phosphoenolpyruvate carboxylase (EC 4.1.1.31) [Escherichia coli K-12 ppc; Arabidopsis thaliana PPC1, PPC2, PPC3, PPC4]: Orthophosphate + Oxaloacetate <=> H2O + Phosphoenolpyruvate + CO2
   note: natural substrates
   ids: KEGG R00345; SABIO-RK 150; BRENDA BS1399
-  (EC 6.2.1); no enzyme assigned: 3-Oxo-3-phenylpropanoate + CoA + ATP <=> Diphosphate + Benzoylacetyl-CoA + AMP
   note: natural substrates
   ids: KEGG R05452; MetaCyc RXN-1304
- glucose 1-dehydrogenase (NAD+) (EC 1.1.1.118); glucose 1-dehydrogenase (NADP+) (EC 1.1.1.119) [Homo sapiens DHDH; Mus musculus Dhdh]; aldose 1-dehydrogenase (NAD+) (EC 1.1.1.121); D-xylose 1-dehydrogenase (NADP+, D-xylono-1,5-lactone-forming) (EC 1.1.1.179) [Homo sapiens DHDH; Mus musculus Dhdh]; scyllo-inositol 2-dehydrogenase (NAD+) (EC 1.1.1.370) [Bacillus subtilis subsp. subtilis str. 168 iolX]; glucose 1-dehydrogenase [NAD(P)+] (EC 1.1.1.47) [Homo sapiens H6PD; Mus musculus H6pd; Escherichia coli K-12 ygfF; Bacillus subtilis subsp. subtilis str. 168 ycdF, gdh]: D-glucose + NAD+ = D-glucono-1,5-lactone + NADH + H+
   note: NADP+ (see R01521); natural substrates
   ids: KEGG R00300,R01520; MetaCyc GLUCOSE-1-DEHYDROGENASE-NAD+-RXN,GLUCOSE-1-DEHYDROGENASE-RXN_WOP; SABIO-RK 1689,19; BRENDA BR29183,BS355809
- glucose 1-dehydrogenase (NADP+) (EC 1.1.1.119) [Homo sapiens DHDH; Mus musculus Dhdh]; D-xylose 1-dehydrogenase (NADP+, D-xylono-1,5-lactone-forming) (EC 1.1.1.179) [Homo sapiens DHDH; Mus musculus Dhdh]; aldose 1-dehydrogenase [NAD(P)+] (EC 1.1.1.359); glucose/galactose 1-dehydrogenase (EC 1.1.1.360); D-xylose 1-dehydrogenase (NADP+, D-xylono-1,4-lactone-forming) (EC 1.1.1.424); glucose 1-dehydrogenase [NAD(P)+] (EC 1.1.1.47) [Homo sapiens H6PD; Mus musculus H6pd; Escherichia coli K-12 ygfF; Bacillus subtilis subsp. subtilis str. 168 ycdF, gdh]; trans-1,2-dihydrobenzene-1,2-diol dehydrogenase (EC 1.3.1.20) [Homo sapiens AKR1C1, AKR1C2, DHDH; Mus musculus Dhdh]: D-glucose + NADP+ = D-glucono-1,5-lactone + NADPH + H+
   note: NAD+ (see R01520); natural substrates
   ids: KEGG R01521,R07147; MetaCyc GLUCOSE-1-DEHYDROGENASE-NADP+-RXN,GLUCOSE-1-DEHYDROGENASE-RXN; SABIO-RK 1690,7782; BRENDA BR29184,BS355808
- glucose-6-phosphate 1-epimerase (EC 5.1.3.15) [Saccharomyces cerevisiae S288C YMR099C; Escherichia coli K-12 yeaD]; Aldose 1-epimerase (EC 5.1.3.3) [Homo sapiens GALM; Mus musculus Galm; Saccharomyces cerevisiae S288C GAL10; Escherichia coli K-12 galM; Bacillus subtilis subsp. subtilis str. 168 galM]; glucose-6-phosphate isomerase (EC 5.3.1.9) [Homo sapiens GPI; Mus musculus Gpi; Saccharomyces cerevisiae S288C PGI1; Escherichia coli K-12 pgi; Arabidopsis thaliana PGI1, PGIC; Bacillus subtilis subsp. subtilis str. 168 pgi]: alpha-D-glucose 6-phosphate = beta-D-glucose 6-phosphate
   note: natural substrates
   ids: KEGG R02739; MetaCyc GLUCOSE-6-PHOSPHATE-1-EPIMERASE-RXN; SABIO-RK 13; BRENDA BR190
- glucose-6-phosphate isomerase (EC 5.3.1.9) [Homo sapiens GPI; Mus musculus Gpi; Saccharomyces cerevisiae S288C PGI1; Escherichia coli K-12 pgi; Arabidopsis thaliana PGI1, PGIC; Bacillus subtilis subsp. subtilis str. 168 pgi]: alpha-D-glucose 6-phosphate = beta-D-fructofuranose 6-phosphate
   note: reversible; natural substrates
   ids: KEGG R02740; MetaCyc PGLUCISOM-RXN; BRENDA BR240
- transketolase (EC 2.2.1.1) [Homo sapiens TKTL1, TKTL2, TKT; Mus musculus Tktl1, Tktl2, Tkt; Saccharomyces cerevisiae S288C TKL1, TKL2; Escherichia coli K-12 tktA, tktB; Arabidopsis thaliana TKL-1, TKL-2; Bacillus subtilis subsp. subtilis str. 168 tkt]; formaldehyde transketolase (EC 2.2.1.3): sedoheptulose 7-phosphate + D-glyceraldehyde 3-phosphate = D-ribose 5-phosphate + D-xylulose 5-phosphate
   note: TPP-dependent enzyme (see R06863+R06861); natural substrates
   ids: KEGG R01641; MetaCyc 1TRANSKETO-RXN; BRENDA BR43957,BS320211
- transketolase (EC 2.2.1.1) [Homo sapiens TKTL1, TKTL2, TKT; Mus musculus Tktl1, Tktl2, Tkt; Saccharomyces cerevisiae S288C TKL1, TKL2; Escherichia coli K-12 tktA, tktB; Arabidopsis thaliana TKL-1, TKL-2; Bacillus subtilis subsp. subtilis str. 168 tkt]; transaldolase (EC 2.2.1.2) [Homo sapiens TALDO1; Mus musculus Taldo1; Saccharomyces cerevisiae S288C TAL1, NQM1; Escherichia coli K-12 talA, talB; Bacillus subtilis subsp. subtilis str. 168 tal]: sedoheptulose 7-phosphate + D-glyceraldehyde 3-phosphate = D-erythrose 4-phosphate + D-fructose 6-phosphate
   note: natural substrates
   ids: KEGG R01827,R08575; MetaCyc TRANSALDOL-RXN; SABIO-RK 8744; BRENDA BR43958,BS409136
- L-fuculose-phosphate aldolase (EC 4.1.2.17) [Escherichia coli K-12 fucA]; methylglyoxal synthase (EC 4.2.3.3) [Homo sapiens TPI1; Mus musculus Tpi1; Escherichia coli K-12 mgsA; Bacillus subtilis subsp. subtilis str. 168 mgsA]; triose-phosphate isomerase (EC 5.3.1.1) [Homo sapiens TPI1; Mus musculus Tpi1; Saccharomyces cerevisiae S288C TPI1; Escherichia coli K-12 tpiA; Arabidopsis thaliana TIM, CTIMC; Bacillus subtilis subsp. subtilis str. 168 tpiA]: glycerone phosphate = 2-oxopropanal + phosphate
   note: natural substrates
   ids: KEGG R01016; MetaCyc METHGLYSYN-RXN; SABIO-RK 176; BRENDA BR16092
- transketolase (EC 2.2.1.1) [Homo sapiens TKTL1, TKTL2, TKT; Mus musculus Tktl1, Tktl2, Tkt; Saccharomyces cerevisiae S288C TKL1, TKL2; Escherichia coli K-12 tktA, tktB; Arabidopsis thaliana TKL-1, TKL-2; Bacillus subtilis subsp. subtilis str. 168 tkt]; formaldehyde transketolase (EC 2.2.1.3): D-xylulose 5-phosphate + D-erythrose 4-phosphate = D-fructose 6-phosphate + D-glyceraldehyde 3-phosphate
   note: natural substrates
   ids: KEGG R01067,R01830; MetaCyc 2TRANSKETO-RXN; SABIO-RK 1337; BRENDA BS320170,BS320221,BS434641
- N-acylhexosamine oxidase (EC 1.1.3.29); glucose oxidase (EC 1.1.3.4); hexose oxidase (EC 1.1.3.5): beta-D-glucose + O2 = D-glucono-1,5-lactone + H2O2
   note: natural substrates
   ids: KEGG R01522; MetaCyc GLUCOSE-OXIDASE-RXN,RXN-17229; SABIO-RK 1691; BRENDA BR29363,BR49532,BS257637
- hexokinase (EC 2.7.1.1) [Homo sapiens HKDC1, HK1, HK2, HK3, GCK; Mus musculus Hkdc1, Hk1, Hk2, Hk3, Gck; Saccharomyces cerevisiae S288C HXK1, HXK2; Arabidopsis thaliana HXK1, HXK2, HXK3, At3g20040, At1g47840, At4g37840]; glucokinase (EC 2.7.1.2) [Saccharomyces cerevisiae S288C EMI2, GLK1; Escherichia coli K-12 glk; Bacillus subtilis subsp. subtilis str. 168 glcK]: ATP + beta-D-glucose = ADP + beta-D-glucose 6-phosphate
   note: natural substrates
   ids: KEGG R01600; SABIO-RK 1748; BRENDA BS422887
- polyphosphate-glucose phosphotransferase (EC 2.7.1.63): Polyphosphate + beta-D-Glucose <=> Polyphosphate + beta-D-Glucose 6-phosphate
   note: natural substrates
   ids: KEGG R02187
- ADP-specific glucose/glucosamine kinase (EC 2.7.1.147) [Homo sapiens ADPGK; Mus musculus Adpgk]: beta-D-Glucose + ADP <=> beta-D-Glucose 6-phosphate + AMP
   note: natural substrates
   ids: KEGG R09086
- transketolase (EC 2.2.1.1) [Homo sapiens TKTL1, TKTL2, TKT; Mus musculus Tktl1, Tktl2, Tkt; Saccharomyces cerevisiae S288C TKL1, TKL2; Escherichia coli K-12 tktA, tktB; Arabidopsis thaliana TKL-1, TKL-2; Bacillus subtilis subsp. subtilis str. 168 tkt]; formaldehyde transketolase (EC 2.2.1.3): D-xylulose 5-phosphate + formaldehyde = D-glyceraldehyde 3-phosphate + glycerone
   note: TPP-dependent enzyme (see R06861+R06862); natural substrates
   ids: KEGG R01440; MetaCyc FORMALDEHYDE-TRANSKETOLASE-RXN; SABIO-RK 1622; BRENDA BR43959,BS320208
- acetyl-CoA C-acyltransferase (EC 2.3.1.16) [Homo sapiens HADHB, SCP2, ACAA1, ACAA2; Mus musculus Hadhb, Scp2, Acaa1a, Acaa1b, Acaa2; Saccharomyces cerevisiae S288C POT1; Escherichia coli K-12 fadA, fadI; Arabidopsis thaliana KAT1, PED1, KAT5; Bacillus subtilis subsp. subtilis str. 168 fadA]; 3-oxoadipyl-CoA thiolase (EC 2.3.1.174) [Escherichia coli K-12 paaJ]: succinyl-CoA + acetyl-CoA = CoA + 3-oxoadipyl-CoA
   note: natural substrates
   ids: KEGG R00829; MetaCyc RXN-3641; SABIO-RK 1170; BRENDA BR48623
- succinyl-CoA:acetate CoA-transferase (EC 2.8.3.18); succinyl-CoA-L-malate CoA-transferase (EC 2.8.3.22): succinyl-CoA + (S)-malate = succinate + (S)-malyl-CoA
   note: natural substrates
   ids: KEGG R00406; MetaCyc RXN-8964; BRENDA BR50973
-  (EC 2.8.3): 2-Naphtylmethylsuccinic acid + Succinyl-CoA <=> Naphthyl-2-methyl-succinyl-CoA + Succinate
   note: succinyl-CoA:naphthyl-2-methyl-succinyl-CoA transferase; natural substrates
   ids: KEGG R06904
- Chloromuconate cycloisomerase (EC 5.5.1.7): trans-2-Chloro-4-carboxymethylenebut-2-en-1,4-olide + Hydrochloric acid <=> 2,5-Dichloro-cis,cis-muconate
   note: natural substrates
   ids: KEGG R05392
- maleylacetate reductase (EC 1.3.1.32): 2-chloromaleylacetate + NADH = 2-maleylacetate + Cl- + NAD+
   note: natural substrates
   ids: KEGG R05355; BRENDA BS258484
-  (EC 3.7.1); 3-fumarylpyruvate hydrolase (EC 3.7.1.20); acylpyruvate hydrolase (EC 3.7.1.5) [Homo sapiens FAHD1; Mus musculus Fahd1]; oxaloacetate decarboxylase (EC 4.1.1.112) [Homo sapiens FAHD1; Mus musculus Fahd1; Saccharomyces cerevisiae S288C YER010C; Escherichia coli K-12 eda; Arabidopsis thaliana At3g02770, At5g16450, At5g56260; Bacillus subtilis subsp. subtilis str. 168 yisK]: 3-fumarylpyruvate + H2O = fumarate + pyruvate
   note: natural substrates
   ids: KEGG R01085; MetaCyc RXN-10445,RXN-13372; BRENDA BR50325
- 4-formylbenzenesulfonate dehydrogenase (EC 1.2.1.62): 4-formylbenzenesulfonate + NAD+ + H2O = 4-sulfobenzoate + NADH + H+
   note: natural substrates
   ids: KEGG R05272; MetaCyc SYDDEHYD-RXN; BRENDA BR29418
- cyclohexylamine oxidase (EC 1.4.3.12): cyclohexylamine + O2 + H2O = cyclohexanone + NH3 + H2O2
   note: natural substrates
   ids: KEGG R02233; MetaCyc CYCLOHEXYLAMINE-OXIDASE-RXN; BRENDA BR37108
- sulfate adenylyltransferase (EC 2.7.7.4) [Homo sapiens PAPSS1, PAPSS2; Mus musculus Papss1, Papss2; Saccharomyces cerevisiae S288C MET3; Escherichia coli K-12 cysD, cysN; Arabidopsis thaliana APS1, APS2, APS3, APS4; Bacillus subtilis subsp. subtilis str. 168 sat, yitA]: ATP + sulfate = diphosphate + adenylyl sulfate
   note: natural substrates
   ids: KEGG R00529; MetaCyc SULFATE-ADENYLYLTRANS-RXN; SABIO-RK 947; BRENDA BR47884
- sulfate adenylyltransferase (ADP) (EC 2.7.7.5) [Saccharomyces cerevisiae S288C APA1, APA2; Arabidopsis thaliana HINT4]: ADP + sulfate = phosphate + adenylyl sulfate
   note: natural substrates
   ids: KEGG R00530; MetaCyc SULFATE-ADENYLYLTRANSFERASE-ADP-RXN; BRENDA BR47891
- L-fuculokinase (EC 2.7.1.51) [Escherichia coli K-12 fucK]: ATP + L-fuculose = ADP + L-fuculose 1-phosphate
   note: natural substrates
   ids: KEGG R03241; MetaCyc FUCULOKIN-RXN; BRENDA BR47425
- aldehyde dehydrogenase (NADP+) (EC 1.2.1.4) [Saccharomyces cerevisiae S288C ALD5, ALD6; Escherichia coli K-12 aldB]; 6-oxohexanoate dehydrogenase (EC 1.2.1.63): 6-oxohexanoate + NADP+ + H2O = adipate + NADPH + H+
   note: natural substrates
   ids: KEGG R05099; MetaCyc 6-OXOHEXANOATE-OXIDATION-RXN; BRENDA BR29419
- aspartate-semialdehyde dehydrogenase (EC 1.2.1.11) [Saccharomyces cerevisiae S288C HOM2; Escherichia coli K-12 asd; Bacillus subtilis subsp. subtilis str. 168 asd]: L-aspartate 4-semialdehyde + phosphate + NADP+ = L-4-aspartyl phosphate + NADPH + H+
   note: natural substrates
   ids: KEGG R02291; MetaCyc ASPARTATE-SEMIALDEHYDE-DEHYDROGENASE-RXN; SABIO-RK 2255; BRENDA BR36772
- threonine synthase (EC 4.2.3.1) [Saccharomyces cerevisiae S288C THR4; Escherichia coli K-12 thrC; Arabidopsis thaliana TS1, TS2; Bacillus subtilis subsp. subtilis str. 168 thrC]: O-phospho-L-homoserine + H2O = L-threonine + phosphate
   note: possibly two-step reaction (phospho-lyase, hydro-lyase); natural substrates
   ids: KEGG R01466; MetaCyc THRESYN-RXN; SABIO-RK 1642; BRENDA BR16083
- 3,4-dihydroxy-9,10-secoandrosta-1,3,5(10)-triene-9,17-dione 4,5-dioxygenase (EC 1.13.11.25); biphenyl-2,3-diol 1,2-dioxygenase (EC 1.13.11.39): biphenyl-2,3-diol + O2 = 2-hydroxy-6-oxo-6-phenylhexa-2,4-dienoate
   note: natural substrates
   ids: KEGG R03462; MetaCyc BIPHENYL-23-DIOL-12-DIOXYGENASE-RXN; SABIO-RK 3256; BRENDA BR40472
-  (EC 1.13.11);  (EC 1.13.11.M5): 2,3-Dihydroxy-p-cumate + Oxygen <=> 2-Hydroxy-3-carboxy-6-oxo-7-methylocta-2,4-dienoate
   note: natural substrates
   ids: KEGG R05248; MetaCyc RXN-666
- acetaldehyde dehydrogenase (acetylating) (EC 1.2.1.10) [Escherichia coli K-12 mhpF, adhE, eutE]; hexadecanal dehydrogenase (acylating) (EC 1.2.1.42); butanal dehydrogenase (EC 1.2.1.57); propanal dehydrogenase (CoA-propanoylating) (EC 1.2.1.87): acetaldehyde + CoA + NAD+ = acetyl-CoA + NADH + H+
   note: natural substrates
   ids: KEGG R00228; MetaCyc ACETALD-DEHYDROG-RXN; SABIO-RK 163; BRENDA BR36771
- acetylene hydratase (EC 4.2.1.112): acetaldehyde = acetylene + H2O
   note: natural substrates
   ids: KEGG R05380; MetaCyc R141-RXN; BRENDA BR48808
- xanthine dehydrogenase (EC 1.17.1.4) [Homo sapiens XDH; Mus musculus Xdh; Escherichia coli K-12 xdhA, xdhB; Arabidopsis thaliana XDH1, XDH2; Bacillus subtilis subsp. subtilis str. 168 pucA, pucC, pucD, pucE]; acetaldehyde dehydrogenase (acetylating) (EC 1.2.1.10) [Escherichia coli K-12 mhpF, adhE, eutE]; malonate-semialdehyde dehydrogenase (acetylating) (EC 1.2.1.18); aminobutyraldehyde dehydrogenase (EC 1.2.1.19) [Homo sapiens ALDH1A1, ALDH9A1, ALDH2; Mus musculus Aldh1a1, Aldh9a1, Aldh2; Escherichia coli K-12 patD, puuC; Arabidopsis thaliana ALDH10A8, ALDH10A9]; glycolaldehyde dehydrogenase (EC 1.2.1.21) [Escherichia coli K-12 aldA]; lactaldehyde dehydrogenase (EC 1.2.1.22) [Escherichia coli K-12 aldA]; succinate-semialdehyde dehydrogenase (NAD+) (EC 1.2.1.24) [Homo sapiens ALDH2, ALDH5A1; Mus musculus Aldh2, Aldh5a1; Escherichia coli K-12 puuC; Arabidopsis thaliana ALDH5F1]; 2,5-dioxovalerate dehydrogenase (EC 1.2.1.26) [Bacillus subtilis subsp. subtilis str. 168 gucD]; benzaldehyde dehydrogenase (NAD+) (EC 1.2.1.28) [Homo sapiens ALDH1A1, ALDH1B1, ALDH3A1, ALDH3B1; Mus musculus Aldh1a1, Aldh1b1, Aldh3a1, Aldh3b1; Bacillus subtilis subsp. subtilis str. 168 yfmT]; aldehyde dehydrogenase (NAD+) (EC 1.2.1.3) [Homo sapiens ALDH1A1, ALDH1B1, ALDH3A2, ALDH3B2, ALDH7A1, ALDH9A1, ALDH2; Mus musculus Aldh1a1, Aldh1a7, Aldh1b1, Aldh3a2, Aldh3b2, Aldh3b3, Aldh7a1, Aldh9a1, Aldh2; Saccharomyces cerevisiae S288C ALD2, ALD3, HFD1; Arabidopsis thaliana ALDH22A1, ALDH2B4, ALDH2B7, ALDH2C4, ALDH3F1, ALDH3H1, ALDH3I1, ALDH7B4; Bacillus subtilis subsp. subtilis str. 168 ywdH, aldX, dhaS, aldY]; L-aminoadipate-semialdehyde dehydrogenase (EC 1.2.1.31) [Homo sapiens ALDH7A1; Mus musculus Aldh7a1; Saccharomyces cerevisiae S288C LYS2]; aminomuconate-semialdehyde dehydrogenase (EC 1.2.1.32) [Homo sapiens ALDH8A1; Mus musculus Aldh8a1]; retinal dehydrogenase (EC 1.2.1.36) [Homo sapiens ALDH1A1, ALDH1A2, ALDH1A3, ALDH1B1, ALDH2; Mus musculus Aldh1a1, Aldh1a2, Aldh1a3, Aldh1b1, Aldh2]; phenylacetaldehyde dehydrogenase (EC 1.2.1.39) [Escherichia coli K-12 feaB]; aldehyde dehydrogenase (NADP+) (EC 1.2.1.4) [Saccharomyces cerevisiae S288C ALD5, ALD6; Escherichia coli K-12 aldB]; glutamate-5-semialdehyde dehydrogenase (EC 1.2.1.41) [Homo sapiens ALDH18A1; Mus musculus Aldh18a1; Saccharomyces cerevisiae S288C PRO2; Escherichia coli K-12 proA; Arabidopsis thaliana P5CSA, P5CSB; Bacillus subtilis subsp. subtilis str. 168 proA]; formaldehyde dehydrogenase (EC 1.2.1.46) [Homo sapiens ALDH9A1, ALDH2; Mus musculus Aldh9a1, Aldh2; Bacillus subtilis subsp. subtilis str. 168 yycR]; 4-trimethylammoniobutyraldehyde dehydrogenase (EC 1.2.1.47) [Homo sapiens ALDH9A1; Mus musculus Aldh9a1; Arabidopsis thaliana ALDH10A8, ALDH10A9]; long-chain-aldehyde dehydrogenase (EC 1.2.1.48) [Homo sapiens ALDH3B1, ALDH3B2; Mus musculus Aldh3b1, Aldh3b2]; aldehyde dehydrogenase [NAD(P)+] (EC 1.2.1.5) [Homo sapiens ALDH3A1, ALDH3B1; Mus musculus Aldh3a1, Aldh3b1; Saccharomyces cerevisiae S288C ALD4]; salicylaldehyde dehydrogenase (EC 1.2.1.65); fluoroacetaldehyde dehydrogenase (EC 1.2.1.69); betaine-aldehyde dehydrogenase (EC 1.2.1.8) [Homo sapiens ALDH7A1; Mus musculus Aldh7a1; Escherichia coli K-12 betA, betB; Arabidopsis thaliana ALDH10A8, ALDH10A9; Bacillus subtilis subsp. subtilis str. 168 gbsA]; 2-hydroxymuconate-6-semialdehyde dehydrogenase (EC 1.2.1.85); L-glutamate gamma-semialdehyde dehydrogenase (EC 1.2.1.88) [Homo sapiens ALDH4A1; Mus musculus Aldh4a1; Saccharomyces cerevisiae S288C PUT2; Escherichia coli K-12 putA; Arabidopsis thaliana ALDH12A1; Bacillus subtilis subsp. subtilis str. 168 putC, rocA]; 4-(gamma-glutamylamino)butanal dehydrogenase (EC 1.2.1.99) [Escherichia coli K-12 puuC]; aldehyde ferredoxin oxidoreductase (EC 1.2.7.5): acetaldehyde + NAD+ + H2O = acetate + NADH + H+
   note: NADP+ (ec 1.2.1.5, see R00711); natural substrates
   ids: KEGG R00710; MetaCyc RXN66-3; SABIO-RK 544; BRENDA BS189125